Relations of Homo sapiens NCDN in Comparative Toxicogenomics Database, through Pathway Commons
This database curates links between chemicals and genes. Its gene-to-gene pairs are inferred by rule, often only because both genes are linked to the same chemical, so the cited papers may not show a direct effect.

NCDN has its state changed by ABCB1 [PMID 25728017, 28903495]; ALAD [PMID 16341691, 19515364, 20510440, 28903495, 30025905, 30081045]; ALDH2 [PMID 28212632, 28903495]; BACH1 [PMID 28903495, 36096218]; GCLM [PMID 25728017, 28903495]; GSTT1 [PMID 25728017, 28903495]; HECTD4 [PMID 28212632, 28903495]; MT2A [PMID 22005883, 28903495]; MYL2 [PMID 28212632, 28903495]; OGA; SLC11A2 [PMID 25483413, 28903495]; SLC4A7 [PMID 17687451, 28903495]; STIM1 [PMID 24953315, 28903495]; TRPC1 [PMID 24953315, 28903495]; VDR [PMID 19515364, 20692022, 23433214, 28903495].
NCDN is affected by 17beta-estradiol [PMID 31614463]; 4,4'-sulfonyldiphenol [PMID 34186270]; Bisphenol B [PMID 34186270]; CGP 52608 [PMID 28238834]; Selenium [PMID 19244175]; Vitamin E [PMID 19244175]; benzo[a]pyrene [PMID 19770486, 22228805, 32234424]; caffeine [PMID 35688186]; dicrotophos [PMID 28302478]; diuron [PMID 35967413]; doxorubicin [PMID 29803840]; enzyme inhibitor [PMID 23301498]; ivermectin [PMID 32959892]; lead(0) [PMID 28903495]; leflunomide [PMID 28988120]; paracetamol [PMID 29067470]; valproic acid [PMID 29154799].
NCDN is in a complex with RORA.